Organism: Homo sapiens

Regulation collected from pathway and interaction resources:
AKT1 (RAC-alpha serine/threonine-protein kinase) acts on [this gene product] [PhosphoSite; PMID 29420299]
ROCK1 (Rho-associated protein kinase 1) acts on [this gene product] [PhosphoSite, Sparser; PMID 29420299]
Signalling regulators without a cited paper, each acts on [this gene product]: CDK1 [PhosphoSite]; CDK2 [PhosphoSite, iPTMnet]
hsa-miR-192-5p targets the mRNA of [this gene product] [miRTarBase; PMID 33407571]
hsa-miR-24-3p targets the mRNA of [this gene product] [miRTarBase; PMID 23071155]
Phosphorylation at Thr404 by CDK1 [PhosphoSite]
Phosphorylation at Ser422 by ROCK1 [PhosphoSite, Sparser; PMID 29420299]; AKT1 [PhosphoSite]
Phosphorylation at Thr476 by CDK1 [PhosphoSite]; CDK2 [PhosphoSite]
Phosphorylation at Thr478 by CDK2 [PhosphoSite]
Binding partners, no direction known: ATXN3 [HPRD, IntAct, SPIKE; PMID 16713569, 32814053]

Intercellular roles and location: intracellular

Target: ARHGAP19
Identifier: Q14CB8
Protein name: Rho GTPase-activating protein 19